Organism: Pseudomonas aeruginosa PAO1
Location: Periplasmic
Specific function: protein binding

Gene Ontology
Function: protein binding

Protein: periplasmic gluconolactonase, PpgL (ppgL, PA4204)